Lipoprotein biosynthesis (signal peptide cleavage) in Shewanella oneidensis (strain ATCC 700550 / JCM 31522 / CIP 106686 / LMG 19005 / NCIMB 14063 / MR-1)

Class: Protein modification

Member: Lipoprotein signal peptidase, gene lspA (SO_3531), UniProt Q8EBI5, EC 3.4.23.36
  Release of signal peptides from bacterial membrane prolipoproteins. Hydrolyzes -Xaa-Yaa-Zaa-|-(S,diacylglyceryl)Cys-, in which Xaa is hydrophobic (preferably Leu), and Yaa (Ala or Ser) and Zaa (Gly or Ala) have small, neutral side chains.
  Location: Cell inner membrane; Multi-pass membrane protein
  Function: This protein specifically catalyzes the removal of signal peptides from prolipoproteins.
  Evidence for the pathway: by sequence model
